Caption: Simplified schematic of the L-arginine/nitric oxide pathway. L-Arginine (Arg) is a semi-essential amino acid. Arg undergoes multiple metabolism including cellular oxidation to nitric oxide (NO) by nitric oxide synthase (NOS) isoforms: endothelial NOS (eNOS), neuronal NOS (nNOS) and inducible NOS (iNOS). Post-translational modification (PTM) of Arg residues in certain proteins yields monomethylarginine (MMA), symmetric dimethylarginine (SDMA) and asymmetric dimethylarginine (ADMA), which inhibit NOS activity. NO is metabolized in red blood cells (RBC) by oxyhemoglobin (HbO2) to nitrate, nitrite, nitrosyl hemoglobin (HbFeNO) and S-nitroso-cysteinyl hemoglobin (HbCysSNO). NO, HbFeNO and HbCysSNO are biologically active. Nutrition and some pharmaceuticals can contribute to nitrate and nitrite, which form a cycle that includes reduction of nitrate to nitrite by bacterial nitrate reductase in mouth and gut flora. Circulating nitrate and nitrite are excreted in the urine by several mechanisms including renal carbonic anhydrase II (CA II). XOR, xanthine oxidoreductase, hemoglobin species and CA can convert nitrite to NO. For simplicity, the formulas of nitrate and nitrite are reported without their negative charge.
Paper: Characterization of the L-Arginine/Nitric Oxide Pathway and Oxidative Stress in Pediatric Patients with Atopic Diseases. Beatrice Hanusch, et al. Int J Mol Sci. 2022 Feb;23(4):2136. PMC8878534, F1
Pathway figure: Characterization of the L-Arginine/Nitric Oxide Pathway and Oxidative Stress in Pediatric Patients with Atopic Diseases
